Pathway: N(7)-methylguanine-tRNA biosynthesis
Organism: Cytophaga hutchinsonii (strain ATCC 33406 / DSM 1761 / CIP 103989 / NBRC 15051 / NCIMB 9469 / D465)

Class: tRNA modification

Member: tRNA (guanine-N(7)-)-methyltransferase, gene trmB (CHU_1543), UniProt Q11UV2, EC 2.1.1.33
  guanosine(46) in tRNA + S-adenosyl-L-methionine = N(7)-methylguanosine(46) in tRNA + S-adenosyl-L-homocysteine [RHEA:42708]
  Evidence for the pathway: by sequence model
